Organism: Rickettsia typhi (strain ATCC VR-144 / Wilmington)

Sub-pathway: lipid IV(A) from (3R)-3-hydroxytetradecanoyl-[acyl-carrier-protein] and UDP-N-acetyl-alpha-D-glucosamine
Step 1 of 6: Acyl-[acyl-carrier-protein]--UDP-N-acetylglucosamine O-acyltransferase, gene lpxA (RT0006), UniProt Q68XZ6, EC 2.3.1.129
  a (3R)-hydroxyacyl-[ACP] + UDP-N-acetyl-alpha-D-glucosamine = a UDP-3-O-[(3R)-3-hydroxyacyl]-N-acetyl-alpha-D-glucosamine + holo-[ACP] [RHEA:67812]
  Location: Cytoplasm
  Evidence for the pathway: by sequence model
Step 2 of 6: UDP-3-O-acyl-N-acetylglucosamine deacetylase, gene lpxC (RT0246), UniProt Q68XB5, EC 3.5.1.108
  a UDP-3-O-[(3R)-3-hydroxyacyl]-N-acetyl-alpha-D-glucosamine + H2O = a UDP-3-O-[(3R)-3-hydroxyacyl]-alpha-D-glucosamine + acetate [RHEA:67816]
  Cofactors: Zn(2+)
  Function: Catalyzes the hydrolysis of UDP-3-O-myristoyl-N-acetylglucosamine to form UDP-3-O-myristoylglucosamine and acetate, the committed step in lipid A biosynthesis.
  Evidence for the pathway: by sequence model
Step 6 of 6: Tetraacyldisaccharide 4'-kinase, gene lpxK (RT0705), UniProt P58188, EC 2.7.1.130
  a lipid A disaccharide + ATP = a lipid IVA + ADP + H(+) [RHEA:67840]
  Evidence for the pathway: by sequence model

Pathway: lipid IV(A) biosynthesis (glycolipid biosynthesis) in Rickettsia typhi (strain ATCC VR-144 / Wilmington).
